MNXR183080: raffinose:raffinose alpha-D-galactosyltransferase

Reaction: sucrose (MNXM1104180) + (Fruf)1(Gal)2(Glc)1 (MNXM173985) = 2 raffinose (MNXM1108339)
Not balanced or not checked.
Compounds:
- sucrose (MNXM1104180; chebi:17992), C12H22O11, charge 0, SMILES OC[C@H]1O[C@@](CO)(O[C@H]2O[C@H](CO)[C@@H](O)[C@H](O)[C@H]2O)[C@@H](O)[C@@H]1O
- (Fruf)1(Gal)2(Glc)1 (MNXM173985; seedM:cpd21642)
- raffinose (MNXM1108339; chebi:16634), C18H32O16, charge 0, SMILES OC[C@H]1O[C@H](OC[C@H]2O[C@H](O[C@]3(CO)O[C@H](CO)[C@@H](O)[C@@H]3O)[C@H](O)[C@@H](O)[C@@H]2O)[C@H](O)[C@@H](O)[C@H]1O

The same reaction in each source database:
- ModelSEED rxn39616 (raffinose:raffinose alpha-D-galactosyltransferase): 2 Melitose = Sucrose + (Fruf)1(Gal)2(Glc)1
